Phenylalanine metabolism in Corynebacterium tuberculostearicum
Subsystem of Corynebacterium tuberculostearicum strain DSM 44922 (BioModels MODEL2407310001), a genome-scale metabolic model of Corynebacterium tuberculostearicum. It holds 1 reaction and 2 genes.
The model assigns no subsystems; reactions are grouped by the KEGG pathway of their KEGG reaction, so a group may be only a fragment of its pathway.

reaction | equation | compartment | EC | gene rule | PMID
PHETA1: Phenylalanine transaminase | 2-Oxoglutarate + L-Phenylalanine <=> L-Glutamate + Phenylpyruvate | cytosol | 2.6.1.1, 2.6.1.5, 2.6.1.57, 2.6.1.9 | WP_179387070.1 or WP_179387426.1 | -

Genes: WP_179387070.1, WP_179387426.1